Liu2019 - Clostridium ljungdahlii metabolism model (BioModels MODEL2204200003): Reactions with no subsystem (part 1 of 4)
Organism: Clostridium ljungdahlii
620 reactions and 515 genes.

1. 4-Hydroxy-L-threonine synthase (4HTHRS), EC 4.2.3, 4.2.3.1
   H2O + O-Phospho-4-hydroxy-L-threonine -> 4-Hydroxy-L-threonine + Phosphate  (cytosol)
   Genes: CLJU_c40360 or CLJU_c33180

2. Alpha-N-arabinofuranosidase (ABFA)
   alpha-L-Arabinan (3 subunits) + 2 H2O -> 3 L-Arabinose  (extracellular space)
   Genes: CLJU_c01240

3. acyl-carrier protein synthase (ACPS1), EC 2.7.8.7
   apoprotein + CoA -> acyl carrier protein + H+ + Adenosine 3',5'-bisphosphate  (cytosol)
   Genes: CLJU_c03000

4. Acetyl-CoA ACP transacylase (ACOATA), EC 2.3.1.-, 2.3.1.179, 2.3.1.180
   acyl carrier protein + Acetyl-CoA <-> Acetyl-ACP + CoA  (cytosol)
   Genes: CLJU_c12820 and CLJU_c42190

5. beta-ketoacyl-ACP synthase (KAS14), EC 2.3.1.-, 2.3.1.179, 2.3.1.180
   Acetyl-ACP + H+ + Malonyl-[acyl-carrier protein] -> acyl carrier protein + Acetoacetyl-ACP + CO2  (cytosol)
   Genes: CLJU_c42150

6. Malonyl-CoA-ACP transacylase (MCOATA), EC 2.3.1.-, 2.3.1.0, 2.3.1.39
   acyl carrier protein + Malonyl-CoA <-> CoA + Malonyl-[acyl-carrier protein]  (cytosol)
   Genes: CLJU_c12820 and CLJU_c42170

7. 3-oxoacyl-[acyl-carrier-protein] synthase (n-C10:0) (3OAS100), EC 2.3.1.86
   H+ + Malonyl-[acyl-carrier protein] + Octanoyl-ACP (n-C8:0ACP) -> 3-Oxodecanoyl-[acyl-carrier protein] + acyl carrier protein + CO2  (cytosol)
   Genes: CLJU_c42150

8. 3-oxoacyl-[acyl-carrier-protein] reductase (n-C10:0) (3OAR100), EC 1.1.1.100, 2.3.1.-, 2.3.1.85
   3-Oxodecanoyl-[acyl-carrier protein] + H+ + NADPH <-> (R)-3-Hydroxydecanoyl-[acyl-carrier protein] + NADP+  (cytosol)
   Genes: CLJU_c34940 or CLJU_c42160

9. 3-hydroxyacyl-[acyl-carrier-protein] dehydratase (n-C10:0) (3HAD100), EC 2.3.1.-, 2.3.1.85, 2.3.1.86
   (R)-3-Hydroxydecanoyl-[acyl-carrier protein] -> H2O + trans-Dec-2-enoyl-[acyl-carrier protein]  (cytosol)
   Genes: CLJU_c42130

10. enoyl-[acyl-carrier-protein] reductase (NADH) (n-C10:0) (EAR100x), EC 2.3.1.-
   H+ + NADH + trans-Dec-2-enoyl-[acyl-carrier protein] -> Decanoyl-ACP (n-C10:0ACP) + NAD+  (cytosol)
   Genes: CLJU_c42180

11. 3-oxoacyl-[acyl-carrier-protein] synthase (n-C12:0) (3OAS120), EC 2.3.1.86
   Decanoyl-ACP (n-C10:0ACP) + H+ + Malonyl-[acyl-carrier protein] -> 3-Oxododecanoyl-[acyl-carrier protein] + acyl carrier protein + CO2  (cytosol)
   Genes: CLJU_c42150

12. 3-oxoacyl-[acyl-carrier-protein] reductase (n-C12:0) (3OAR120), EC 1.1.1.100, 2.3.1.-, 2.3.1.85
   3-Oxododecanoyl-[acyl-carrier protein] + H+ + NADPH <-> (R)-3-Hydroxydodecanoyl-[acyl-carrier protein] + NADP+  (cytosol)
   Genes: CLJU_c34940 or CLJU_c42160

13. 3-hydroxyacyl-[acyl-carrier-protein] dehydratase (n-C12:0) (3HAD120), EC 2.3.1.-, 2.3.1.85, 2.3.1.86
   (R)-3-Hydroxydodecanoyl-[acyl-carrier protein] -> H2O + trans-Dodec-2-enoyl-[acyl-carrier protein]  (cytosol)
   Genes: CLJU_c42130

14. enoyl-[acyl-carrier-protein] reductase (NADH) (n-C12:0) (EAR120x), EC 2.3.1.-
   H+ + NADH + trans-Dodec-2-enoyl-[acyl-carrier protein] -> Dodecanoyl-ACP (n-C12:0ACP) + NAD+  (cytosol)
   Genes: CLJU_c42180

15. 3-oxoacyl-[acyl-carrier-protein] synthase (n-C14:0) (3OAS140), EC 2.3.1.86
   Dodecanoyl-ACP (n-C12:0ACP) + H+ + Malonyl-[acyl-carrier protein] -> 3-Oxotetradecanoyl-[acyl-carrier protein] + acyl carrier protein + CO2  (cytosol)
   Genes: CLJU_c42150

16. 3-oxoacyl-[acyl-carrier-protein] reductase (n-C14:0) (3OAR140), EC 1.1.1.100, 2.3.1.-, 2.3.1.85
   3-Oxotetradecanoyl-[acyl-carrier protein] + H+ + NADPH <-> (R)-3-Hydroxytetradecanoyl-[acyl-carrier protein] + NADP+  (cytosol)
   Genes: CLJU_c34940 or CLJU_c42160

17. 3-hydroxyacyl-[acyl-carrier-protein] dehydratase (n-C14:0) (3HAD140), EC 2.3.1.-, 2.3.1.85, 2.3.1.86
   (R)-3-Hydroxytetradecanoyl-[acyl-carrier protein] -> H2O + trans-Tetradec-2-enoyl-[acyl-carrier protein]  (cytosol)
   Genes: CLJU_c42130

18. enoyl-[acyl-carrier-protein] reductase (NADH) (n-C14:0) (EAR140x), EC 2.3.1.-
   H+ + NADH + trans-Tetradec-2-enoyl-[acyl-carrier protein] -> Myristoyl-ACP (n-C14:0ACP) + NAD+  (cytosol)
   Genes: CLJU_c42180

19. 3-oxoacyl-[acyl-carrier-protein] synthase (n-C16:0) (3OAS160), EC 2.3.1.86
   H+ + Malonyl-[acyl-carrier protein] + Myristoyl-ACP (n-C14:0ACP) -> 3-Oxohexadecanoyl-[acyl-carrier protein] + acyl carrier protein + CO2  (cytosol)
   Genes: CLJU_c42150

20. 3-oxoacyl-[acyl-carrier-protein] reductase (n-C16:0) (3OAR160), EC 1.1.1.100, 2.3.1.-, 2.3.1.85
   3-Oxohexadecanoyl-[acyl-carrier protein] + H+ + NADPH <-> R-3-hydroxypalmitoyl-[acyl-carrier protein] + NADP+  (cytosol)
   Genes: CLJU_c42160 or CLJU_c34940

21. 3-hydroxyacyl-[acyl-carrier-protein] dehydratase (n-C16:0) (3HAD160), EC 2.3.1.-, 2.3.1.85, 2.3.1.86
   R-3-hydroxypalmitoyl-[acyl-carrier protein] -> H2O + trans-Hexadec-2-enoyl-[acyl-carrier protein]  (cytosol)
   Genes: CLJU_c42130

22. enoyl-[acyl-carrier-protein] reductase (NADH) (n-C16:0) (EAR160x), EC 1.3.1.9
   H+ + NADH + trans-Hexadec-2-enoyl-[acyl-carrier protein] -> NAD+ + Palmitoyl-ACP (n-C16:0ACP)  (cytosol)
   Genes: CLJU_c42180

23. 3-oxoacyl-[acyl-carrier-protein] synthase (n-C18:0) (3OAS180), EC 2.3.1.41
   H+ + Malonyl-[acyl-carrier protein] + Palmitoyl-ACP (n-C16:0ACP) -> 3-Oxooctadecanoyl-[acyl-carrier protein] + acyl carrier protein + CO2  (cytosol)
   Genes: CLJU_c42150

24. 3-oxoacyl-[acyl-carrier-protein] reductase (n-C18:0) (3OAR180), EC 1.1.1.100
   3-Oxooctadecanoyl-[acyl-carrier protein] + H+ + NADPH <-> (R)-3-Hydroxyoctadecanoyl-[acyl-carrier protein] + NADP+  (cytosol)
   Genes: CLJU_c42160 or CLJU_c34940

25. 3-hydroxyacyl-[acyl-carrier-protein] dehydratase (n-C18:0) (3HAD180), EC 2.3.1.-, 4.2.1.-, 4.2.1.61
   (R)-3-Hydroxyoctadecanoyl-[acyl-carrier protein] -> H2O + trans-octadec-2-enoyl-[acyl-carrier protein]  (cytosol)
   Genes: CLJU_c42130

26. enoyl-[acyl-carrier-protein] reductase (NADH) (n-C18:0) (EAR180x), EC 1.3.1.9
   H+ + NADH + trans-octadec-2-enoyl-[acyl-carrier protein] -> NAD+ + Octadecanoyl-ACP (n-C18:0ACP)  (cytosol)
   Genes: CLJU_c42180

27. 1-octadecanoyl-sn-glycerol 3-phosphate O-acyltransferase (n-C18:0) (AGPAT180), EC 2.3.1.51
   1-octadecanoyl-sn-glycerol 3-phosphate + Octadecanoyl-ACP (n-C18:0ACP) -> acyl carrier protein + 1,2-dioctadecanoyl-sn-glycerol 3-phosphate  (cytosol)
   Genes: CLJU_c06600 or CLJU_c39280

28. CDP-diacylglycerol synthetase (n-C18:0) (DASYN180), EC 2.7.7.41
   CTP + H+ + 1,2-dioctadecanoyl-sn-glycerol 3-phosphate -> CDP-1,2-dioctadecanoylglycerol + Diphosphate  (cytosol)
   Genes: CLJU_c13170

29. Phosphatidylglycerol synthase (n-C18:0) (PGSA180), EC 2.7.8.5
   CDP-1,2-dioctadecanoylglycerol + Glycerol 3-phosphate -> CMP + H+ + Phosphatidylglycerophosphate (dioctadecanoyl, n-C18:0)  (cytosol)
   Genes: CLJU_c13270

30. phosphatidylglycerol phosphate phosphatase (n-C18:0) (PGPP180), EC 3.1.3.27
   H2O + Phosphatidylglycerophosphate (dioctadecanoyl, n-C18:0) -> Phosphatidylglycerol (dioctadecanoyl, n-C18:0) + Phosphate  (cytosol)

31. cardiolipin synthase (n-C18:0) (CLPNS180)
   2 Phosphatidylglycerol (dioctadecanoyl, n-C18:0) <-> cardiolipin (tetraoctadecanoyl, n-C18:0) + Glycerol  (cytosol)
   Genes: CLJU_c29040 or CLJU_c08890

32. cardiolipin synthase (n-C12:0) (CLPNS120)
   2 Phosphatidylglycerol (didodecanoyl, n-C12:0) <-> cardiolipin (tetradodecanoyl, n-C12:0) + Glycerol  (cytosol)
   Genes: CLJU_c29040 or CLJU_c08890

33. cardiolipin synthase (n-C14:0) (CLPNS140)
   2 Phosphatidylglycerol (ditetradecanoyl, n-C14:0) <-> cardiolipin (tetratetradecanoyl, n-C14:0) + Glycerol  (cytosol)
   Genes: CLJU_c29040 or CLJU_c08890

34. cardiolipin synthase (n-C16:0) (CLPNS160)
   2 Phosphatidylglycerol (dihexadecanoyl, n-C16:0) <-> cardiolipin (tetrahexadecanoyl, n-C16:0) + Glycerol  (cytosol)
   Genes: CLJU_c29040 or CLJU_c08890

35. cardiolipin synthase (n-C16:1) (CLPNS161)
   2 Phosphatidylglycerol (dihexadec-9-enoyl, n-C16:1) <-> cardiolipin (tetrahexadec-9-enoyl, n-C16:1) + Glycerol  (cytosol)
   Genes: CLJU_c29040 or CLJU_c08890

36. cardiolipin synthase (n-C18:1) (CLPNS181)
   2 Phosphatidylglycerol (dioctadec-11-enoyl, n-C18:1) <-> cardiolipin (tetraoctadec-11-enoyl, n-C18:1) + Glycerol  (cytosol)
   Genes: CLJU_c08890 or CLJU_c29040

37. Glycerol dehydrogenase (GLYCDx), EC 1.1.1.6
   Glycerol + NAD+ -> Dihydroxyacetone + H+ + NADH  (cytosol)
   Genes: CLJU_c26570

38. dihydroxyacetone kinase (DHAK), EC 2.7.1.29
   ATP + Dihydroxyacetone -> ADP + Dihydroxyacetone phosphate + H+  (cytosol)
   Genes: CLJU_c24220

39. fructose-bisphosphate aldolase (FBA), EC 4.1.2.13
   D-Fructose 1,6-bisphosphate <-> Dihydroxyacetone phosphate + Glyceraldehyde 3-phosphate  (cytosol)
   Genes: CLJU_c02810

40. Sedoheptulose 1,7-bisphosphate D-glyceraldehyde-3-phosphate-lyase (FBA3), EC 4.1.2, 4.1.2.13
   Sedoheptulose 1,7-bisphosphate <-> Dihydroxyacetone phosphate + D-Erythrose 4-phosphate  (cytosol)
   Genes: CLJU_c00660

41. glycerol-3-phosphate dehydrogenase (NADP) (G3PD2), EC 1.1.1.94
   Glycerol 3-phosphate + NADP+ <-> Dihydroxyacetone phosphate + H+ + NADPH  (cytosol)
   Genes: CLJU_c12480

42. methylglyoxal synthase (MGSA), EC 4.2.3.3
   Dihydroxyacetone phosphate -> Methylglyoxal + Phosphate  (cytosol)
   Genes: CLJU_c07300

43. quinolinate synthase (QULNS), EC 2.5.1.72
   Dihydroxyacetone phosphate + Iminoaspartate -> 2 H2O + Phosphate + Quinolinate  (cytosol)
   Genes: CLJU_c24430

44. nicotinate-nucleotide diphosphorylase (carboxylating) (NNDPR), EC 2.4.2.19
   2 H+ + 5-Phospho-alpha-D-ribose 1-diphosphate + Quinolinate -> CO2 + Nicotinate D-ribonucleotide + Diphosphate  (cytosol)
   Genes: CLJU_c24410 or CLJU_c38070

45. nicotinate-nucleotide adenylyltransferase (NNAT)
   ATP + H+ + Nicotinate D-ribonucleotide -> Deamino-NAD+ + Diphosphate  (cytosol)
   Genes: CLJU_c07400

46. NAD synthase (nh3) (NADS1), EC 6.3.1.5, 6.3.5.1
   ATP + Deamino-NAD+ + Ammonium -> AMP + H+ + NAD+ + Diphosphate  (cytosol)
   Genes: CLJU_c06920

47. NAD synthase (glutamine-hydrolysing) (NADS2), EC 6.3.5.1
   ATP + Deamino-NAD+ + L-Glutamine + H2O -> AMP + L-Glutamate + H+ + NAD+ + Diphosphate  (cytosol)
   Genes: CLJU_c06920

48. N-acetylglutamate synthase (ACGS), EC 2.3.1.1
   Acetyl-CoA + L-Glutamate -> N-Acetyl-L-glutamate + CoA + H+  (cytosol)
   Genes: CLJU_c21530

49. acetylglutamate kinase (ACGK), EC 2.7.2.8
   N-Acetyl-L-glutamate + ATP -> N-Acetyl-L-glutamyl 5-phosphate + ADP  (cytosol)
   Genes: CLJU_c21520

50. N-acetyl-g-glutamyl-phosphate reductase (AGPR), EC 1.2.1.38
   N-Acetyl-L-glutamate 5-semialdehyde + NADP+ + Phosphate <-> N-Acetyl-L-glutamyl 5-phosphate + H+ + NADPH  (cytosol)
   Genes: CLJU_c21540

51. ornithine transacetylase (ORNTAC), EC 2.3.1.35
   N2-Acetyl-L-ornithine + L-Glutamate <-> N-Acetyl-L-glutamate + Ornithine  (cytosol)
   Genes: CLJU_c21530

52. ornithine carbamoyltransferase (OCBT), EC 2.1.3.3
   Carbamoyl phosphate + Ornithine <-> L-Citrulline + H+ + Phosphate  (cytosol)
   Genes: CLJU_c28010 or CLJU_c09280 or CLJU_c25230 or CLJU_c42560

53. argininosuccinate synthase (ARGSS), EC 6.3.4.5
   L-Aspartate + ATP + L-Citrulline -> AMP + N(omega)-(L-Arginino)succinate + H+ + Diphosphate  (cytosol)
   Genes: CLJU_c06700

54. argininosuccinate lyase (ARGSL), EC 4.3.2.1
   N(omega)-(L-Arginino)succinate <-> L-Arginine + Fumarate  (cytosol)
   Genes: CLJU_c06710

55. Arginine Deiminase (ARGD)
   L-Arginine + H2O -> L-Citrulline + Ammonium  (cytosol)
   Genes: CLJU_c09270

56. arginine decarboxylase (ARGDC), EC 4.1.1.19
   L-Arginine + H+ -> Agmatine + CO2  (cytosol)
   Genes: CLJU_c01380 or CLJU_c34220

57. arginase (ARGN), EC 3.5.3.1
   L-Arginine + H2O -> Ornithine + Urea  (cytosol)
   Genes: CLJU_c21930

58. Ornithine Decarboxylase (ORNDC), EC 4.1.1.17
   H+ + Ornithine -> CO2 + Putrescine  (cytosol)
   Genes: CLJU_c34220 or CLJU_c01380

59. Putrescine Transaminase (PTRCTA), EC 2.6.1.29, 2.6.1.82
   2-Oxoglutarate + Putrescine -> 4-Aminobutanal + L-Glutamate  (cytosol)
   Genes: CLJU_c20470

60. Aminobutyraldehyde dehydrogenase (ABUTD), EC 1.2.1.-, 1.2.1.19, 1.2.1.3
   4-Aminobutanal + H2O + NAD+ -> 4-Aminobutanoate + 2 H+ + NADH  (cytosol)

61. 4-aminobutyrate transaminase (ABTA), EC 2.6.1.19
   4-Aminobutanoate + 2-Oxoglutarate -> L-Glutamate + Succinic semialdehyde  (cytosol)
   Genes: CLJU_c20470

62. acetylornithine transaminase (ACOTA), EC 2.6.1.11
   N2-Acetyl-L-ornithine + 2-Oxoglutarate <-> N-Acetyl-L-glutamate 5-semialdehyde + L-Glutamate  (cytosol)
   Genes: CLJU_c21510

63. L-alanine transaminase (ALATA_L), EC 2.6.1.2
   2-Oxoglutarate + L-Alanine <-> L-Glutamate + Pyruvate  (cytosol)
   Genes: CLJU_c21290

64. aspartate transaminase (ASPTA), EC 2.6.1.1
   2-Oxoglutarate + L-Aspartate <-> L-Glutamate + Oxaloacetate  (cytosol)
   Genes: CLJU_c21290 or CLJU_c13340 or CLJU_c29390

65. LL-diaminopimelate aminotransferase (DAPNH4T)
   L-Glutamate + H2O + H+ + 2,3,4,5-Tetrahydrodipicolinate -> LL-2,6-Diaminoheptanedioate + 2-Oxoglutarate  (cytosol)
   Genes: CLJU_c14280

66. diaminopimelate epimerase (DAPE), EC 5.1.1.7
   LL-2,6-Diaminoheptanedioate <-> meso-2,6-Diaminoheptanedioate  (cytosol)
   Genes: CLJU_c10760

67. diaminopimelate decarboxylase (DAPDC), EC 4.1.1.20
   meso-2,6-Diaminoheptanedioate + H+ -> CO2 + L-Lysine  (cytosol)
   Genes: CLJU_c38310

68. lysine decarboxylase (LYSDC), EC 4.1.1.18
   H+ + L-Lysine -> 1,5-Diaminopentane + CO2  (cytosol)
   Genes: CLJU_c34220 or CLJU_c01380

69. UDP-N-acetylmuramoyl-L-alanyl-D-glutamyl-meso-2,6-diaminopimelate synthetase (UAAGDS), EC 6.3.2.13
   meso-2,6-Diaminoheptanedioate + ATP + UDP-N-acetylmuramoyl-L-alanyl-D-glutamate -> ADP + H+ + Phosphate + UDP-N-acetylmuramoyl-L-alanyl-D-gamma-glutamyl-meso-2,6-diaminopimelate  (cytosol)
   Genes: CLJU_c10570

70. UDP-N-acetylmuramoyl-L-alanyl-D-glutamyl-meso-2,6-diaminopimeloyl-D-alanyl-D-alanine synthetase (UGMDDS), EC 6.3.2.10
   D-Alanyl-D-alanine + ATP + UDP-N-acetylmuramoyl-L-alanyl-D-gamma-glutamyl-meso-2,6-diaminopimelate -> ADP + H+ + Phosphate + UDP-N-acetylmuramoyl-L-alanyl-D-glutamyl-meso-2,6-diaminopimeloyl-D-alanyl-D-alanine  (cytosol)
   Genes: CLJU_c10580

71. phospho-N-acetylmuramoyl-pentapeptide-transferase (meso-2,6-diaminopimelate) (PAPPT3), EC 2.7.8.13
   Undecaprenyl phosphate + UDP-N-acetylmuramoyl-L-alanyl-D-glutamyl-meso-2,6-diaminopimeloyl-D-alanyl-D-alanine -> Undecaprenyl-diphospho-N-acetylmuramoyl-L-alanyl-D-glutamyl-meso-2,6-diaminopimeloyl-D-alanyl-D-alanine + UMP  (cytosol)
   Genes: CLJU_c10590

72. UDP-N-acetylglucosamine-N-acetylmuramyl-(pentapeptide)pyrophosphoryl-undecaprenol N-acetylglucosamine transferase (UAGPT3), EC 2.4.1.227
   UDP-N-acetyl-D-glucosamine + Undecaprenyl-diphospho-N-acetylmuramoyl-L-alanyl-D-glutamyl-meso-2,6-diaminopimeloyl-D-alanyl-D-alanine -> H+ + Undecaprenyl-diphospho-N-acetylmuramoyl-(N-acetylglucosamine)-L-ala-D-glu-meso-2,6-diaminopimeloyl-D-ala-D-ala + UDP  (cytosol)
   Genes: CLJU_c02160 or CLJU_c09330

73. UMP kinase (UMPK), EC 2.7.4.14, 2.7.4.22, 2.7.4.4
   ATP + UMP <-> ADP + UDP  (cytosol)
   Genes: CLJU_c13040

74. glutamate dehydrogenase (NADP) (GLUDy), EC 1.4.1.13, 1.4.1.3, 1.4.1.4
   L-Glutamate + H2O + NADP+ <-> 2-Oxoglutarate + H+ + NADPH + Ammonium  (cytosol)
   Genes: CLJU_c02660

75. glutamate synthase (NADPH) (GLUSy), EC 1.4.1.13
   2-Oxoglutarate + L-Glutamine + H+ + NADPH -> 2 L-Glutamate + NADP+  (cytosol)
   Genes: CLJU_c17370 and CLJU_c17380

76. dihydrofolate synthase (DHFS), EC 6.3.2.12, 6.3.2.17
   ATP + Dihydropteroate + L-Glutamate -> ADP + 7,8-Dihydrofolate + H+ + Phosphate  (cytosol)
   Genes: CLJU_c34680

77. dihydrofolate reductase (DHFR), EC 1.5.1.3
   7,8-Dihydrofolate + H+ + NADPH <-> NADP+ + 5,6,7,8-Tetrahydrofolate  (cytosol)
   Genes: CLJU_c24490

78. phosphoribosylaminoimidazolecarboxamide formyltransferase (AICART), EC 2.1.2.3
   10-Formyltetrahydrofolate + 5-Amino-1-(5-Phospho-D-ribosyl)imidazole-4-carboxamide <-> 5-Formamido-1-(5-phospho-D-ribosyl)imidazole-4-carboxamide + 5,6,7,8-Tetrahydrofolate  (cytosol)
   Genes: CLJU_c08590 or CLJU_c22210

79. IMP cyclohydrolase (IMPC), EC 2.1.2.3, 3.5.4.10
   H2O + IMP <-> 5-Formamido-1-(5-phospho-D-ribosyl)imidazole-4-carboxamide  (cytosol)
   Genes: CLJU_c08590 or CLJU_c22210

80. formate-tetrahydrofolate ligase (FTHFLi), EC 6.3.4.3
   ATP + Formate + 5,6,7,8-Tetrahydrofolate -> 10-Formyltetrahydrofolate + ADP + Phosphate  (cytosol)
   Genes: CLJU_c37650

81. phosphoribosylglycinamide formyltransferase (GARFT), EC 2.1.2.2
   10-Formyltetrahydrofolate + N1-(5-Phospho-D-ribosyl)glycinamide <-> N2-Formyl-N1-(5-phospho-D-ribosyl)glycinamide + H+ + 5,6,7,8-Tetrahydrofolate  (cytosol)
   Genes: CLJU_c08580

82. phosphoribosylformylglycinamidine synthase (PRFGS), EC 6.3.5.3
   ATP + N2-Formyl-N1-(5-phospho-D-ribosyl)glycinamide + L-Glutamine + H2O -> ADP + 2-(Formamido)-N1-(5-phospho-D-ribosyl)acetamidine + L-Glutamate + H+ + Phosphate  (cytosol)
   Genes: CLJU_c11540

83. phosphoribosylaminoimidazole synthase (PRAIS), EC 6.3.3.1
   ATP + 2-(Formamido)-N1-(5-phospho-D-ribosyl)acetamidine -> ADP + 5-amino-1-(5-phospho-D-ribosyl)imidazole + 2 H+ + Phosphate  (cytosol)
   Genes: CLJU_c08570

84. 5-hydroxybenzimidazole synthase (5HBZIDS2)
   5-amino-1-(5-phospho-D-ribosyl)imidazole -> 5-hydroxybenzimidazole + Formate + Ammonium + Phosphate  (cytosol)

85. 5-hydroxybenzimidazole methyltransferase (5HBZIDMT)
   5-hydroxybenzimidazole + 2 S-Adenosyl-L-methionine + NADPH -> 2 S-Adenosyl-L-homocysteine + 5,6-Dimethylbenzimidazole + H2O + H+ + NADP+  (cytosol)

86. S-adenosylhomocysteine nucleosidase (AHCYSNS), EC 3.2.2.9
   S-Adenosyl-L-homocysteine + H2O -> Adenine + S-Ribosyl-L-homocysteine  (cytosol)
   Genes: CLJU_c10700

87. adenine deaminase (ADD), EC 3.5.4.2
   Adenine + H2O + H+ -> Hypoxanthine + Ammonium  (cytosol)
   Genes: CLJU_c23940 or CLJU_c26120 or CLJU_c29900

88. hypoxanthine dehydrogenase (HXAND), EC 1.17.1.4
   H2O + Hypoxanthine + NAD+ -> H+ + NADH + Xanthine  (cytosol)
   Genes: (CLJU_c23590 and CLJU_c23600 and CLJU_c23610) or (CLJU_c23890 and CLJU_c23900 and CLJU_c23910) or (CLJU_c29920 and CLJU_c29930 and CLJU_c29940)

89. purine-nucleoside phosphorylase (Xanthosine) (PUNP7), EC 2.4.2.-, 2.4.2.1
   Phosphate + Xanthosine <-> alpha-D-Ribose 1-phosphate + Xanthine  (cytosol)
   Genes: CLJU_c20750

90. purine-nucleoside phosphorylase (PNP), EC 2.4.2, 2.4.2.1
   Phosphate + N-Ribosylnicotinamide <-> H+ + Nicotinamide + alpha-D-Ribose 1-phosphate  (cytosol)
   Genes: CLJU_c20750

91. nicotinamidase (NNAM), EC 3.5.1.19
   H2O + Nicotinamide -> Nicotinate + Ammonium  (cytosol)
   Genes: CLJU_c23150

92. NAPRTase (NAPRT), EC 2.4.2.11
   H+ + Nicotinate + 5-Phospho-alpha-D-ribose 1-diphosphate -> Nicotinate D-ribonucleotide + Diphosphate  (cytosol)
   Genes: CLJU_c13430

93. Nicotinate-nucleotide dimethylbenzimidazole phosphoribosyltransferase (NNDMBRT), EC 2.4.2.21
   5,6-Dimethylbenzimidazole + Nicotinate D-ribonucleotide -> N1-(5-Phospho-alpha-D-ribosyl)-5,6-dimethylbenzimidazole + H+ + Nicotinate  (cytosol)
   Genes: CLJU_c31940

94. alpha-ribazole 5-phosphate phosphatase (RZ5PP), EC 3.1.3.73
   N1-(5-Phospho-alpha-D-ribosyl)-5,6-dimethylbenzimidazole + H2O -> Phosphate + N1-(alpha-D-ribosyl)-5,6-dimethylbenzimidazole  (cytosol)
   Genes: CLJU_c35540

95. Adenosylcobalamin 5'-phosphate synthase (ADOCBLS), EC 2.7.8.26
   Adenosine-GDP-cobinamide + N1-(alpha-D-ribosyl)-5,6-dimethylbenzimidazole -> Adenosylcobalamin + GMP + H+  (cytosol)
   Genes: CLJU_c35530

96. cob(I)alamin adenosyltransferase (CBLAT), EC 2.5.1.17
   ATP + Cob(I)alamin + H+ <-> Adenosylcobalamin + Inorganic triphosphate  (cytosol)
   Genes: CLJU_c31820

97. adenylate kinase (Inorganic triphosphate) (ADK2), EC 2.7.4.3
   AMP + Inorganic triphosphate <-> ADP + Diphosphate  (cytosol)
   Genes: CLJU_c40830

98. Cobinamide adenyltransferase (CBIAT), EC 2.5.1.17
   ATP + Cobinamide + H+ <-> Adenosyl cobinamide + Inorganic triphosphate  (cytosol)
   Genes: CLJU_c31820

99. Adenosyl cobinamide kinase (ADOCBIK), EC 2.7.1.156
   Adenosyl cobinamide + ATP -> Adenosyl cobinamide phosphate + ADP + H+  (cytosol)
   Genes: CLJU_c35520

100. Adenosyl cobinamide phosphate guanyltransferase (ACBIPGT), EC 2.7.7.62
   Adenosyl cobinamide phosphate + GTP + H+ -> Adenosine-GDP-cobinamide + Diphosphate  (cytosol)
   Genes: CLJU_c35520

101. guanylate kinase (GMP:ATP) (GK1), EC 2.7.4.8
   ATP + GMP <-> ADP + GDP  (cytosol)
   Genes: CLJU_c12520

102. guanylate kinase (GMP:dATP) (GK2), EC 2.7.4.8
   dATP + GMP <-> dADP + GDP  (cytosol)
   Genes: CLJU_c12520

103. deoxyadenylate kinase (DADK), EC 2.7.4.11, 2.7.4.13, 2.7.4.3
   ATP + dAMP <-> ADP + dADP  (cytosol)
   Genes: CLJU_c40830

104. nucleoside-diphosphate kinase (ATP:dADP) (NDPK8), EC 2.7.4.6
   ATP + dADP <-> ADP + dATP  (cytosol)

105. Nucleoside triphosphate pyrophosphorylase (datp) (NTPP5), EC 3.6.1.19, 3.6.1.9
   dATP + H2O -> dAMP + H+ + Diphosphate  (cytosol)
   Genes: CLJU_c41680

106. phosphopentomutase (PPM), EC 5.4.2, 5.4.2.2, 5.4.2.7
   alpha-D-Ribose 1-phosphate <-> alpha-D-Ribose 5-phosphate  (cytosol)
   Genes: CLJU_c18150

107. Pyridoxal-5-phosphate synthase (PLPS)
   Glyceraldehyde 3-phosphate + L-Glutamine + alpha-D-Ribose 5-phosphate -> L-Glutamate + 3 H2O + H+ + Phosphate + Pyridoxal 5'-phosphate  (cytosol)
   Genes: CLJU_c39580 and CLJU_c39590

108. glutamine synthetase (GLNS), EC 6.3.1.2
   ATP + L-Glutamate + Ammonium -> ADP + L-Glutamine + H+ + Phosphate  (cytosol)
   Genes: CLJU_c41950

109. 4-amino-4-deoxychorismate synthase (ADCS), EC 2.6.1.85
   chorismate + L-Glutamine -> 4-amino-4-deoxychorismate + L-Glutamate  (cytosol)
   Genes: CLJU_c36020 and CLJU_c36010

110. 4-aminobenzoate synthase (ADCL), EC 4.1.3.38
   4-amino-4-deoxychorismate -> 4-Aminobenzoate + H+ + Pyruvate  (cytosol)
   Genes: CLJU_c36000

111. dihydropteroate synthase (DHPS)
   2-Amino-4-hydroxy-6-hydroxymethyl-7,8-dihydropteridine + 4-Aminobenzoate -> Dihydropteroate + H2O  (cytosol)
   Genes: CLJU_c06340

112. dihydropteroate synthase (DHPS2), EC 2.5.1.15
   4-Aminobenzoate + 6-hydroxymethyl-dihydropterin pyrophosphate -> Dihydropteroate + Diphosphate  (cytosol)
   Genes: CLJU_c06340

113. 2-aceto-2-hydroxybutanoate synthase (ACHBS), EC 2.2.1.6
   2-Oxobutanoate + H+ + Pyruvate -> (S)-2-Aceto-2-hydroxybutanoate + CO2  (cytosol)
   Genes: (CLJU_c20430 and (CLJU_c20420 or CLJU_c23420)) or (CLJU_c38920 and CLJU_c20430)

114. ketol-acid reductoisomerase (2-Acetolactate) (KARA2), EC 1.1.1.86
   (S)-2-Aceto-2-hydroxybutanoate + H+ + NADPH <-> (R)-2,3-Dihydroxy-3-methylpentanoate + NADP+  (cytosol)
   Genes: CLJU_c20400 or CLJU_c20390 or CLJU_c15310

115. Dihydroxy-acid dehydratase (2,3-dihydroxy-3-methylpentanoate) (DHAD2), EC 4.2.1.9
   (R)-2,3-Dihydroxy-3-methylpentanoate -> (S)-3-Methyl-2-oxopentanoate + H2O  (cytosol)
   Genes: CLJU_c20410

116. isoleucine transaminase (ILETA), EC 2.6.1.42
   2-Oxoglutarate + L-Isoleucine <-> (S)-3-Methyl-2-oxopentanoate + L-Glutamate  (cytosol)
   Genes: CLJU_c08740 or CLJU_c09370

117. glutamate 5-kinase (GLU5K), EC 2.7.2.11
   ATP + L-Glutamate -> ADP + L-Glutamate 5-phosphate  (cytosol)
   Genes: CLJU_c05990

118. glutamate-5-semialdehyde dehydrogenase (G5SD), EC 1.2.1.41
   L-Glutamate 5-phosphate + H+ + NADPH -> L-Glutamate 5-semialdehyde + NADP+ + Phosphate  (cytosol)
   Genes: CLJU_c06000

119. L-glutamate 5-semialdehyde dehydratase, reversible (G5SADr)
   L-Glutamate 5-semialdehyde <-> 1-Pyrroline-5-carboxylate + H2O + H+  (cytosol)

120. pyrroline-5-carboxylate reductase (P5CR), EC 1.5.1.2
   1-Pyrroline-5-carboxylate + 2 H+ + NADPH -> NADP+ + L-Proline  (cytosol)
   Genes: CLJU_c37380

121. pyrroline-5-carboxylate reductase (P5CRx), EC 1.5.1.2, 1.5.99.8
   1-Pyrroline-5-carboxylate + 2 H+ + NADH -> NAD+ + L-Proline  (cytosol)
   Genes: CLJU_c37380

122. glutamate racemase (GLUR), EC 5.1.1.3
   D-Glutamate <-> L-Glutamate  (cytosol)
   Genes: CLJU_c41940

123. Glutamyl-tRNA synthetase (GLUTRS), EC 6.1.1, 6.1.1.17, 6.1.1.24
   ATP + L-Glutamate + tRNA (Glu) -> AMP + L-Glutamyl-tRNA(Glu) + Diphosphate  (cytosol)
   Genes: CLJU_c13390

124. glutamyl-tRNA reductase (GLUTRR), EC 1.2.1.70
   L-Glutamyl-tRNA(Glu) + H+ + NADPH -> L-Glutamate 1-semialdehyde + NADP+ + tRNA (Glu)  (cytosol)
   Genes: CLJU_c04480

125. glutamate-1-semialdehyde aminotransferase (G1SAT), EC 5.4.3.8
   L-Glutamate 1-semialdehyde <-> 5-Amino-4-oxopentanoate  (cytosol)
   Genes: CLJU_c04490

126. porphobilinogen synthase (PPBNGS), EC 4.2.1.24
   2 5-Amino-4-oxopentanoate -> 2 H2O + H+ + Porphobilinogen  (cytosol)
   Genes: CLJU_c31960

127. hydroxymethylbilane synthase (HMBS), EC 2.5.1.61, 4.3.1.8
   H2O + 4 Porphobilinogen -> Hydroxymethylbilane + 4 Ammonium  (cytosol)
   Genes: CLJU_c31980

128. uroporphyrinogen-III synthase (UPP3S), EC 4.2.1.75
   Hydroxymethylbilane -> H2O + Uroporphyrinogen III  (cytosol)
   Genes: CLJU_c31970

129. uroporphyrinogen methyltransferase (UPP3MT), EC 2.1.1.107
   2 S-Adenosyl-L-methionine + Uroporphyrinogen III -> 2 S-Adenosyl-L-homocysteine + dihydrosirohydrochlorin + H+  (cytosol)
   Genes: CLJU_c31970

130. precorrin-2 C20-methyltransferase (PC20M), EC 2.1.1.130
   S-Adenosyl-L-methionine + dihydrosirohydrochlorin -> S-Adenosyl-L-homocysteine + H+ + Precorrin 3 A  (cytosol)
   Genes: CLJU_c31890

131. sirohydrochlorin cobaltochelatase (SHCHCC), EC 4.99.1.3
   Co2+ + dihydrosirohydrochlorin -> cobalt-precorrin 2 + 3 H+  (cytosol)
   Genes: CLJU_c31850

132. precorrin-2 C20-methyltransferase (CPC2MT), EC 2.1.1.151
   S-Adenosyl-L-methionine + cobalt-precorrin 2 -> S-Adenosyl-L-homocysteine + cobalt-precorrin 3 + H+  (cytosol)
   Genes: CLJU_c31890

133. precorrin-3B C17-methyltransferase (CPC3MT), EC 2.1.1.131
   S-Adenosyl-L-methionine + cobalt-precorrin 3 -> S-Adenosyl-L-homocysteine + cobalt-precorrin 4  (cytosol)
   Genes: CLJU_c31860

134. precorrin-4 C11-methyltransferase (CPC4MT), EC 2.1.1.133
   S-Adenosyl-L-methionine + cobalt-precorrin 4 -> S-Adenosyl-L-homocysteine + cobalt-precorrin 5 + H+  (cytosol)
   Genes: CLJU_c31880

135. precorrin-5 C1-methyltransferase (CPC5MT), EC 2.1.1.-
   S-Adenosyl-L-methionine + cobalt-precorrin 5 + H2O -> Acetaldehyde + S-Adenosyl-L-homocysteine + cobalt-precorrin 6 + H+  (cytosol)
   Genes: CLJU_c31920 and CLJU_c31870

136. acetaldehyde dehydrogenase (acetylating) (ACALD), EC 1.2.1.10
   Acetaldehyde + CoA + NAD+ -> Acetyl-CoA + H+ + NADH  (cytosol)
   Genes: CLJU_c16510 or CLJU_c16520 or CLJU_c11960 Closed in the default model.

137. acetyl-CoA C-acetyltransferase (ACACT1r), EC 2.3.1.9
   2 Acetyl-CoA -> Acetoacetyl-CoA + CoA  (cytosol) Closed in the default model.

138. 3-hydroxyacyl-CoA dehydrogenase (acetoacetyl-CoA) (HACD1), EC 1.1.1.35
   Acetoacetyl-CoA + H+ + NADH -> (S)-3-Hydroxybutanoyl-CoA + NAD+  (cytosol) Closed in the default model.

139. 3-hydroxyacyl-CoA dehydratase (3-hydroxybutanoyl-CoA) (ECOAH1), EC 4.2.1.150, 4.2.1.17, 4.2.1.55
   (S)-3-Hydroxybutanoyl-CoA -> Crotonoyl-CoA + H2O  (cytosol) Closed in the default model.

140. acyl-CoA dehydrogenase (butanoyl-CoA), ferredoxin coupled (ACOAD1z)
   Crotonoyl-CoA + ferredoxin (oxidized form 4:2) + 2 NADH -> Butanoyl-CoA + ferredoxin (reduced form 4:2) + 2 NAD+  (cytosol)
   Genes: CLJU_c39420 and CLJU_c39400 and CLJU_c39410 Closed in the default model.

141. butyryl-coA reductase (NADH) (BTCOARx), EC 1.2.1.10, 1.2.1.57, 1.2.1.87
   Butanoyl-CoA + H+ + NADH -> Butanal + CoA + NAD+  (cytosol)
   Genes: CLJU_c16520 or CLJU_c16510 Closed in the default model.

142. phosphate butyryltransferase (PBUTT), EC 2.3.1.19
   Butanoyl-CoA + Phosphate -> Butanoyl phosphate + CoA  (cytosol) Closed in the default model.

143. acetaldehyde:ferredoxin oxidoreductase (AOR_CL)
   Acetate + ferredoxin (reduced form 4:2) + 3 H+ -> Acetaldehyde + ferredoxin (oxidized form 4:2) + H2O  (cytosol)
   Genes: CLJU_c20210 or CLJU_c20110

144. alcohol dehydrogenase (ethanol) (ALCD2x), EC 1.1.1.1, 1.1.1.71
   Ethanol + NAD+ <-> Acetaldehyde + H+ + NADH  (cytosol)
   Genes: CLJU_c11880 or CLJU_c16520 or CLJU_c16510

145. alcohol dehydrogenase (ethanol, NADP) (ALCD2yi)
   Acetaldehyde + H+ + NADPH -> Ethanol + NADP+  (cytosol)
   Genes: CLJU_c24860

146. Threonine Aldolase (THRAr)
   L-Threonine <-> Acetaldehyde + Glycine  (cytosol)
   Genes: CLJU_c26170

147. ACALDy
   Acetaldehyde + CoA + NADP+ <-> Acetyl-CoA + H+ + NADPH  (cytosol)

148. acetyl-CoA carboxylase (ACCOAC), EC 6.4.1.2
   Acetyl-CoA + ATP + Bicarbonate -> ADP + H+ + Malonyl-CoA + Phosphate  (cytosol)
   Genes: CLJU_c42100 and CLJU_c42110 and CLJU_c42120 and CLJU_c42140

149. citrate synthase (CS), EC 2.3.3.1, 2.3.3.16, 2.3.3.3
   Acetyl-CoA + H2O + Oxaloacetate -> Citrate + CoA + H+  (cytosol)
   Genes: CLJU_c06610

150. aconitase (ACONT), EC 4.2.1.3
   Citrate <-> Isocitrate  (cytosol)
   Genes: CLJU_c06620 or CLJU_c30460

151. aconitase (half-reaction B, Isocitrate hydro-lyase) (ACONTb), EC 4.2.1.3
   cis-Aconitate + H2O <-> Isocitrate  (cytosol)
   Genes: CLJU_c30460 or CLJU_c06620

152. isocitrate dehydrogenase (NAD) (ICDHx), EC 1.1.1.286, 1.1.1.41
   Isocitrate + NAD+ <-> 2-Oxoglutarate + CO2 + NADH  (cytosol)
   Genes: CLJU_c06630